# BEZHANI_BRM-101_DN

Organism: Arabidopsis thaliana
Source: PlantGSEA

Downregulated in brm-101 (Table S2 PubmedID:17293567)

Chromatin remodeling is emerging as a central mechanism for patterning and differentiation in multicellular eukaryotes. SWI/SNF chromatin remodeling atPases are conserved in the animal and plant kingdom and regulate transcriptional programs in response to endogenous and exogenous cues. In contrast with their metazoan orthologs, null mutants in two Arabidopsis thaliana SWI/SNF atPases, BRAHMA (BRM) and SPLAYED (SYD), are viable, facilitating investigation of their role in the organism. Previous analyses revealed that syd and brm null mutants exhibit both similar and distinct developmental defects, yet the functional relationship between the two closely related atPases is not understood. Another central question is whether these proteins act as general or specific transcriptional regulators. Using global expression studies, double mutant analysis, and protein interaction assays, we find overlapping functions for the two SWI/SNF atPases. This partial diversification may have allowed expansion of the SWI/SNF atPase regulatory repertoire, while preserving essential ancestral functions. Moreover, only a small fraction of all genes depends on SYD or BRM for expression, indicating that these SWI/SNF atPases exhibit remarkable regulatory specificity. Our studies provide a conceptual framework for understanding the role of SWI/SNF chromatin remodeling in regulation of Arabidopsis development.

Genes (93):
- AT1G04800 (glycine-rich protein)
- AT1G22690 (Gibberellin-regulated family protein)
- AT1G25230 (Calcineurin-like metallo-phosphoesterase superfamily protein)
- AT1G29500 (SAUR-like auxin-responsive protein family)
- AT1G67860 (uncharacterized protein)
- AT1G67865 (uncharacterized protein)
- AT1G68585 (uncharacterized protein)
- AT1G76190 (SAUR-like auxin-responsive protein family)
- AT2G03550 (alpha/beta-Hydrolases superfamily protein)
- AT2G16630 (Pollen Ole e 1 allergen and extensin family protein)
- AT2G19460 (DUF3511 domain protein (DUF3511))
- AT2G20670 (sugar phosphate exchanger, putative (DUF506))
- AT2G21080 (Ras guanine nucleotide exchange factor K)
- AT2G29290 (NAD(P)-binding Rossmann-fold superfamily protein)
- AT2G37540 (NAD(P)-binding Rossmann-fold superfamily protein)
- AT2G38480 (Uncharacterized protein family (UPF0497))
- AT2G43530 (scorpion toxin-like knottin superfamily protein)
- AT2G47440 (Tetratricopeptide repeat (TPR)-like superfamily protein)
- AT2G47880 (Glutaredoxin family protein)
- AT3G13650 (Disease resistance-responsive (dirigent-like protein) family protein)
- AT3G15450 (aluminum induced protein with YGL and LRDR motifs)
- AT3G16530 (Legume lectin family protein)
- AT3G16670 (Pollen Ole e 1 allergen and extensin family protein)
- AT3G21950 (S-adenosyl-L-methionine-dependent methyltransferases superfamily protein)
- AT3G27770 (plant/protein)
- AT3G62950 (Thioredoxin superfamily protein)
- AT4G00750 (S-adenosyl-L-methionine-dependent methyltransferases superfamily protein)
- AT4G15630 (Uncharacterized protein family (UPF0497))
- AT4G15660 (Thioredoxin superfamily protein)
- AT4G17245 (RING/U-box superfamily protein)
- AT4G17810 (C2H2 and C2HC zinc fingers superfamily protein)
- AT4G22490 (Bifunctional inhibitor/lipid-transfer protein/seed storage 2S albumin superfamily protein)
- AT4G25260 (Plant invertase/pectin methylesterase inhibitor superfamily protein)
- AT4G27450 (aluminum induced protein with YGL and LRDR motifs)
- AT4G32870 (Polyketide cyclase/dehydrase and lipid transport superfamily protein)
- AT5G01015 (uncharacterized protein)
- AT5G03120 (uncharacterized protein)
- AT5G18600 (Thioredoxin superfamily protein)
- AT5G35480 (uncharacterized protein)
- AT5G40500 (uncharacterized protein)
- AT5G42250 (Zinc-binding alcohol dehydrogenase family protein)
- AT5G43870 (auxin canalization protein (DUF828))
- AT5G47540 (Mo25 family protein)
- AT5G56100 (glycine-rich protein / oleosin)
- AT5G58570 (uncharacterized protein)
- AT5G59330 (Bifunctional inhibitor/lipid-transfer protein/seed storage 2S albumin superfamily protein)
- AXR3 (AUX/IAA transcriptional regulator family protein)
- BT2 (BTB and TAZ domain protein 2)
- BXL1 (beta-xylosidase 1)
- BZIP61 (Basic-leucine zipper (bZIP) transcription factor family protein)
- CAX3 (cation exchanger 3)
- CDEF1 (GDSL-like Lipase/Acylhydrolase superfamily protein)
- CER2 (HXXXD-type acyl-transferase family protein)
- COR413IM1 (COLD REGULATED 314 INNER MEMBRANE 1)
- CYCP4;1 (cyclin p4;1)
- CYP77A6 (cytochrome P450, family 77, subfamily A, polypeptide 6)
- DWF4 (Cytochrome P450 superfamily protein)
- ENODL8 (early nodulin-like protein 8)
- EPF1 (epidermal patterning factor 1)
- EXLA1 (expansin-like A1)
- FER1 (ferretin 1)
- FIM1 (fimbrin 1)
- FLA2 (FASCICLIN-like arabinogalactan 2)
- FLA9 (FASCICLIN-like arabinoogalactan 9)
- GASA1 (GAST1 protein homolog 1)
- GLN1;4 (glutamine synthetase 1;4)
- GPAT3 (glycerol-3-phosphate acyltransferase 3)
- HB1 (hemoglobin 1)
- HMT3 (homocysteine S-methyltransferase 3)
- J8 (Chaperone DnaJ-domain superfamily protein)
- LBD39 (LOB domain-containing protein 39)
- LHCB4.3 (light harvesting complex photosystem II)
- MEE3 (Homeodomain-like superfamily protein)
- MES7 (methyl esterase 7)
- NANA (Eukaryotic aspartyl protease family protein)
- PAP3 (purple acid phosphatase 3)
- PATL2 (PATELLIN 2)
- PRA1.B6 (prenylated RAB acceptor 1.B6)
- RABG3B (RAB GTPase homolog G3B)
- RGF6 (root meristem growth factor)
- ROD1 (phosphatidic acid phosphatase-related / PAP2-like protein)
- SAUR63 (SAUR-like auxin-responsive protein family)
- SDD1 (Subtilase family protein)
- SEN1 (Rhodanese/Cell cycle control phosphatase superfamily protein)
- sks9 (SKU5 similar 9)
- SMT3 (sterol methyltransferase 3)
- SOFL1 (SOB five-like 1)
- ST2B (sulfotransferase 2B)
- TCH4 (Xyloglucan endotransglucosylase/hydrolase family protein)
- TI2 (trypsin inhibitor protein 2)
- UGT85A2 (UDP-glucosyl transferase 85A2)
- XTH4 (xyloglucan endotransglucosylase/hydrolase 4)
- XTH6 (xyloglucan endotransglucosylase/hydrolase 6)

Authors: Liming Lai and Xijin Ge
Collection: Literature
